CTF13 (SGD:S000004700)
GO-CAM causal activity model. Organism: Saccharomyces cerevisiae S288C.

Annotated activities:
- CTF13 has DNA binding, bending [direct assay: PMID 10097110]
- CTF13 acts in kinetochore assembly [direct assay: PMID 12084919]
- CTF13 acts in septin ring assembly [mutant phenotype: PMID 16330709]
Other statements:
- CTF13 (part of CBF3 complex) [direct assay: PMID 8706132]